Causal activity model. Organism: Homo sapiens.

1. protein binding, enabled by BANF1 [direct assay: PMID 31796734]
   input: PARP1 [PMID 31796734]
   occurs in: chromatin [PMID 31796734]
   part of: response to oxidative stress [PMID 31796734]
   directly negatively regulates (-) step 3 (PARP1 NAD+-protein mono-ADP-ribosyltransferase activity) [direct assay: PMID 31796734]

2. protein binding, enabled by SPINDOC [direct assay: PMID 34737271]
   input: PARP1 [PMID 34737271]
   occurs in: site of DNA damage [PMID 34737271]
   part of: DNA damage response [PMID 34737271]
   directly positively regulates (+) step 3 (PARP1 NAD+-protein mono-ADP-ribosyltransferase activity) [direct assay: PMID 34737271]

3. NAD+-protein mono-ADP-ribosyltransferase activity, enabled by PARP1 [direct assay: PMID 31796734]
   occurs in: site of DNA damage [PMID 31796734]
   part of: DNA repair [PMID 31796734]

Gene products: BANF1, PARP1, SPINDOC

Model: Regulation of PARP1 activity by BANF1 and SPINDOC (Human)